Organism: Homo sapiens
Source: CORUM
Cell line: HEK293T cells
Purification: anti tag coimmunoprecipitation
Reference: PMID 23264670

Subunits (3):
- IL1R1 (interleukin 1 receptor type 1): Interleukin-1 receptor type 1
- IL1RAP (interleukin 1 receptor accessory protein): Interleukin-1 receptor accessory protein
- IRAK2 (interleukin 1 receptor associated kinase 2): Interleukin-1 receptor-associated kinase-like 2

Complex: IL1R1-IL1RAP-IRAK2 complex
IRAK2 is a component of the IL-1 signaling complex. Although MyD88 interacts with IRAK2 and IL1RAP, the authors were not able to assemble a complex between MyD88, IRAK2 and the IL-1 receptor, indicating that MyD88 is only transiently associated with the complex.
Synonyms: IL-1 receptor type 1-IRAK2 complex; Interleukin-1 receptor type 1-IRAK2 complex; IL1R1-IL1RAP-IRAK2 complex
Functions: defense response; immune response; cytokine-mediated signaling pathway; regulation of inflammatory response; positive regulation of NF-kappaB transcription factor activity; interleukin-1-mediated signaling pathway
